MNXR112216: tRNA uridine 5-carboxymethylaminomethyl modification

Reaction: (6S)-5-formyl-5,6,7,8-tetrahydrofolate (MNXM1091982) + Reduced acceptor (MNXM1102419) + tRNA containing 2-thiouridine (MNXM1104809) + glycine (MNXM29) = (6S)-5,6,7,8-tetrahydrofolate (MNXM1103936) + tRNA containing 5-carboxymethylaminomethyl-2-thiouridine (MNXM740280) + Acceptor (MNXM8975) + H2O (WATER)
Not balanced or not checked.

The same reaction in each source database:
- KEGG R08701 (tRNA uridine 5-carboxymethylaminomethyl modification): tRNA containing 2-thiouridine + Glycine + Folinic acid + Reduced acceptor <=> tRNA containing 5-carboxymethylaminomethyl-2-thiouridine + Tetrahydrofolate + Acceptor + H2O
